DPYSL3 (Homo sapiens): relations recorded in HumanCyc
These relations were computed from reaction records, so a cited paper may support only one of the underlying steps.

DPYSL3 controls consumption of hydantoin.
DPYSL3 controls production of N-carbamoylglycine.